MNXR162804: reaction in the MetaNetX namespace

Reaction: Trans hex-2-enoyl-[acp] (MNXM1094156) + NADPH (MNXM738702) = NADP(+) (MNXM5) + Hexanoyl acyl carrier protein (MNXM742037)
Not balanced or not checked.
Compounds:
- Trans hex-2-enoyl-[acp] (MNXM1094156; biggM:t2eacp)
- NADPH (MNXM738702; chebi:57783), C21H26N7O17P3, charge -4, SMILES NC(=O)C1=CN([C@@H]2O[C@H](COP(=O)([O-])OP(=O)([O-])OC[C@H]3O[C@@H](N4C=NC5=C4N=CN=C5N)[C@H](OP(=O)([O-])[O-])[C@@H]3O)[C@@H](O)[C@H]2O)C=CC1
- NADP(+) (MNXM5; chebi:58349), C21H25N7O17P3, charge -3, SMILES NC(=O)C1=CC=C[N+]([C@@H]2O[C@H](COP(=O)([O-])OP(=O)([O-])OC[C@H]3O[C@@H](N4C=NC5=C4N=CN=C5N)[C@H](OP(=O)([O-])[O-])[C@@H]3O)[C@@H](O)[C@H]2O)=C1
- Hexanoyl acyl carrier protein (MNXM742037; biggM:hexacp), C17H31N2O8PS*, charge -1, SMILES [*]OP(=O)([O-])OCC(C)(C)C(O)C(=O)NCCC(=O)NCCSC(=O)CCCCC

The same reaction in each source database:
- BiGG T2ORX: Nicotinamide adenine dinucleotide phosphate + Hexanoyl acyl carrier protein = H+ + Nicotinamide adenine dinucleotide phosphate - reduced + Trans hex-2-enoyl-[acp]
